EC 2.8.2.17: chondroitin 6-sulfotransferase (BRENDA) (part 2 of 2)

Okuda, H.; Tatsumi, K.; Horii-Hayashi, N.; Morita, S.; Okuda-Yamamoto, A.; Imaizumi, K.; Wanaka, A. OASIS regulates chondroitin 6-O-sulfotransferase 1 gene transcription in the injured adult mouse cerebral cortex (2014), J. Neurochem., 130, 612-625.
Organisms: Mus musculus
Protein: Chst3 (O88199)
Natural substrates and products: 3'-phosphoadenylyl sulfate + chondroitin -> adenosine 3',5'-bisphosphate + chondroitin 6'-sulfate
Expression: up-regulated (the levels of chondroitin 6-O-sulfotransferase 1 mRNA and protein increase after cortical stab injury of wild type mice. Old astrocyte specifically induced substance upregulates the transcription of the enzyme)
Source tissue: astrocyte; cerebral cortex
Names used: C6ST1; chondroitin 6-O-sulfotransferase 1

Miyata, S.; Kitagawa, H. Chondroitin 6-sulfation regulates perineuronal net formation by controlling the stability of aggrecan (2016), Neural Plast., 2016, 1305801.
Organisms: Mus musculus
Protein: Chst3 (O88199)
Natural substrates and products: 3'-phosphoadenylyl sulfate + chondroitin -> adenosine 3',5'-bisphosphate + chondroitin 6'-sulfate
Function: physiological function (overexpression of chondroitin 6-sulfotransferase-1 selectively decreases aggrecan, a major chondroitin sulfate proteoglycans in perineuronal nets, in the aged brain without affecting other perineuronal net components)
Source tissue: brain
Names used: C6ST-1; chondroitin 6-sulfotransferase-1

Zhou, Z.; Li, Q.; Huang, H.; Wang, H.; Wang, Y.; Du, G.; Chen, J.; Kang, Z. A microbial-enzymatic strategy for producing chondroitin sulfate glycosaminoglycans (2018), Biotechnol. Bioeng., 115, 1561-1570 .
Organisms: Rattus norvegicus
Protein: Chst3 (Q9QZL2)
Natural substrates and products: 3'-phosphoadenylyl sulfate + chondroitin -> adenosine 3',5'-bisphosphate + chondroitin 6'-sulfate
Variants: reconstitution of the chondroitin biosynthesis pathway in a recombinant Bacillus subtilis strain using sucrose as carbon source, method optimization, overview. Specific sulfation transformation systems are constructed and optimized by combining the purified aryl sulfotransferase IV (ASST IV, EC 2.8.2.1), chondroitin 4-sulfotransferase (C4ST, EC 2.8.2.5) and chondroitin 6-sulfotransferase (C6ST). Chondroitin sulfate A and C are enzymatically transformed from chondroitin at conversion rates of 98% and 96%, respectively. The ASST IV enzyme is used for PAPS regeneration. Purification of CS disaccharides by anion exchange chrmatography and NMR analysis of the composition of CS disaccharides
pH optimum: 7 (assay at)
Temperature optimum: 37 °C (assay at)
Cloning: gene C6ST, recombinant expression in Bacillus subtilis strain E168C, Escherichia coli strain BL21(DE3), and Pichia pastoris strain GS115, coexpression with ASSTIV and C4ST from Rattus norvegicus, subcloning in Escherichia coli strain JM109. Chondroitin extraction and quantification
Application: synthesis (the enzyme is used for large scale chondroitin sulfate synthesis in a coupled system with aryl sulfotransferase IV and chondroitin 4-sulfotransferase, overview)
Names used: C6ST

Pan, H.; Xue, W.; Zhao, W.; Schachner, M. Expression and function of chondroitin 4-sulfate and chondroitin 6-sulfate in human glioma (2020), FASEB J., 34, 2853-2868 .
Organisms: Homo sapiens
Protein: CHST3 (Q7LGC8)
Natural substrates and products: 3'-phosphoadenylyl sulfate + chondroitin -> adenosine 3',5'-bisphosphate + chondroitin 6'-sulfate
Function: malfunction (C6ST-1 activity and C6S production are upregulated in human glioma tissues, when compared to normal brain tissue, and the extent of upregulation positively correlates with glioma malignancy. Inhibition of expression of the two CS synthetic enzymes chondroitin 4-O-sulfotransferase-1 (C4ST-1/CHST11, EC 2.8.2.5) and chondroitin 6-O-sulfotransferase-1 (C6ST-1/CHST3) suppress cell viability, migration and invasion, reduce MMP-2 and MMP-9 expression, and reduce N-cadherin expression, but increase E-cadherin levels. Clinicopathological features, overview); physiological function (key molecules promoting migration and invasion exist in the extracellular matrix, and include chondroitin 4-sulfate (C4S) and chondroitin 6-sulfate (C6S), functionally important carbohydrate chains of chondroitin sulfate proteoglycans that participate in regulating cancer development. The C4S- and C6S-enhanced epithelial-tomesenchymal transition and expression of MMP-2 occur via activation of the PI3K/AKT signaling pathway, known to be involved in promoting cell migration and invasion. C4S and C6S increase the numbers of living glioma cells and promote proliferation, they promote colony formation of glioma cells, phenotypes, overview)
Source tissue: brain; glioma cell; U-251MG cell; U-87MG cell
Variants: enzyme knockout by siRNA
Cloning: gene CHST3, real-time PCR enzyme expression analysis
Names used: C6ST-1; chondroitin 6-O-sulfotransferase-1; CHST3